MYOM3 (Homo sapiens): relations recorded in Comparative Toxicogenomics Database
Pathway Commons computed the links between genes from records about chemicals. Many just mean that two genes share a chemical or a treatment in the cited papers.

MYOM3 has its expression controlled by TGFB1 [PMID 30165855].
MYOM3 is affected by 17beta-estradiol [PMID 30165855]; CGP 52608 [PMID 28238834]; N(alpha)-methyl-L-tryptophan [PMID 31054353]; aristolochic acid A [PMID 33212167]; benzo[a]pyrene [PMID 27901495, 30157460]; bisphenol A [PMID 31601247]; butanal [PMID 26079696]; doxorubicin [PMID 29803840]; folic acid [PMID 21867686]; leflunomide [PMID 28988120]; niclosamide [PMID 36318118]; propanal [PMID 26079696]; rotenone [PMID 29955902]; silicon dioxide [PMID 23806026]; sunitinib [PMID 31533062]; temozolomide [PMID 31758290]; tris(2-butoxyethyl) phosphate [PMID 29024780]; urethane [PMID 28818685]; valproic acid [PMID 29154799].
MYOM3 is in a complex with RORA.